acetyl-CoA biosynthesis from citrate (MetaCyc pathway; reactions matched in BKMS-react)

- ATP citrate synthase (EC 2.3.3.8) [Homo sapiens ACLY; Mus musculus Acly; Arabidopsis thaliana ACLA-1, ACLA-2, ACLA-3, ACLB-1, ACLB-2]: ADP + phosphate + acetyl-CoA + oxaloacetate = ATP + citrate + CoA
   note: multi-step reaction (see R01322+R00354); natural substrates, multi-step reaction
   ids: KEGG R00352; MetaCyc ATP-CITRATE-PRO-S--LYASE-RXN; SABIO-RK 266; BRENDA BR44130
Gene names in square brackets are Swiss-Prot proteins with that EC number.